pimobendan
Sus scrofa, Comparative Toxicogenomics Database, MeSH C041648

Effects on cell and tissue processes:
- pimobendan results in increased relaxation of vascular associated smooth muscle, in Coronary Vessels, Muscle, Smooth, Vascular (PMID 9436812)
